A KEGG ortholog group

## Reactions catalysed
  Tryprostatin A + [Reduced NADPH---hemoprotein reductase] + Oxygen <=> Fumitremorgin C + [Oxidized NADPH---hemoprotein reductase] + 2 H2O (R10416)

## Pathways
  Staurosporine biosynthesis (map00404)
  Metabolic pathways (map01100)
  Biosynthesis of secondary metabolites (map01110)

## Modules
  Fumitremorgin alkaloid biosynthesis, tryptophan + proline => fumitremorgin C/A (M00786)

## Functional classification
  KEGG Orthology (KO) > Brite Hierarchies > Protein families: metabolism > Cytochrome P450
  Enzymes > 1. Oxidoreductases > 1.14  Acting on paired donors, with incorporation or reduction of molecular oxygen > 1.14.19  With oxidation of a pair of donors resulting in the reduction of O2 to two molecules of water > 1.14.19.71  this ortholog
  Cytochrome P450 > Cytochrome P450, fungi type > CYP5066 family

Name of this ortholog: fumitremorgin C synthase
KEGG ortholog K17827
Symbol: FTME, CYP5066A
EC: 1.14.19.71

## Cross-references
  RN: R10416
  COG: COG2124

## References
  Kato N et al. Identification of cytochrome P450s required for fumitremorgin biosynthesis in Aspergillus fumigatus. Chembiochem 10:920-8 (2009) doi:10.1002/cbic.200800787
